Pathway figure: Redox-Induced Src Kinase and Caveolin-1 Signaling in TGFB1-Initiated SMAD2/3 Activation and PAI-1 Expression.
Paper: Redox-Induced Src Kinase and Caveolin-1 Signaling in TGF-β1-Initiated SMAD2/3 Activation and PAI-1 Expression. Rohan Samarakoon, et al. PLoS One. 2011;6(7):e22896. PMC3145778, Figure 9
Automatic matches of the figure's words to Homo sapiens gene names (unchecked): RHO, EGFR, PPM1A

Caption: TGF-β1 stimulates caveolin-1Y14 phosphorylation in a reactive oxygen species-FAK/c-Src dependent manner removing repressive influences on EGFR signaling (in red) leading to EGFR transactivation (also by c-Src), thereby, initiating signaling events leading to the MEK-ERK pathway activation necessary for PAI-1 induction. Src kinase phosphorylation of caveolin-1Y14 also stimulates Rho-GTP loading and ROCK (an established downstream target of Rho) activation is necessary for PAI-1 induction. pCaveolin-1Y14-Rho-ROCK mediated signaling leads to inhibition of PTEN-PPM1A interactions resulting in a reduction of nuclear PPM1A phosphatase (black pathway), thereby, maintaining the pSMAD2/3 levels (highlighted in blue) required for PAI-1 induction by TGF-β1 (see text). PAI-1 is elevated in atherosclerotic plaques frequently colocalizing with α-smooth muscle actin-expressing cells, presumably VSMCs (insert).
